Curated chemical-gene interactions, Comparative Toxicogenomics Database
Organism: Mus musculus

Interactions in context:
- ACOT4 protein affects the hydrolysis of the compound (PMID 16141203)
- ACOT8 protein affects the hydrolysis of the compound (PMID 16141203)

Compound: glutaryl-coenzyme A (MeSH C015901)
